Lipoprotein biosynthesis (diacylglyceryl transfer) in Bifidobacterium longum (strain NCC 2705)

Class: Protein modification

Member: Phosphatidylglycerol--prolipoprotein diacylglyceryl transferase, gene lgt (BL0754), UniProt Q8G692, EC 2.5.1.145
  L-cysteinyl-[prolipoprotein] + a 1,2-diacyl-sn-glycero-3-phospho-(1'-sn-glycerol) = an S-1,2-diacyl-sn-glyceryl-L-cysteinyl-[prolipoprotein] + sn-glycerol 1-phosphate + H(+) [RHEA:56712]
  Location: Cell membrane; Multi-pass membrane protein
  Function: Catalyzes the transfer of the diacylglyceryl group from phosphatidylglycerol to the sulfhydryl group of the N-terminal cysteine of a prolipoprotein, the first step in the formation of mature lipoproteins.
  Evidence for the pathway: by sequence model
